A compound

[Properties]
Formula: C35H52O9
Exact mass: 616.3611
Mol weight: 616.78

[Reactions]
Avermectin B2a aglycone + S-Adenosyl-L-methionine <=> this compound + S-Adenosyl-L-homocysteine (R06476, EC 2.1.1.-)
this compound + dTDP-L-oleandrose <=> Avermectin A2a monosaccharide + dTDP (R06486, EC 2.4.1.-)

[Pathways]
Biosynthesis of 12-, 14- and 16-membered macrolides (map00522)

[Classification]
Lipids > PK  Polyketides > PK04 Macrolides and lactone polyketides

This compound is Avermectin A2a aglycone.
KEGG compound C11972

[Cross-references]
PubChem: 14133
ChEBI: 29529
J-GLOBAL: J2.778.611A
